Organism: Nautilia profundicola (strain ATCC BAA-1463 / DSM 18972 / AmH)

Sub-pathway: biotin from 7,8-diaminononanoate
Step 2 of 2: Biotin synthase, gene bioB (NAMH_0112), UniProt B9L7E1, EC 2.8.1.6
  (4R,5S)-dethiobiotin + (sulfur carrier)-SH + 2 reduced [2Fe-2S]-[ferredoxin] + 2 S-adenosyl-L-methionine = (sulfur carrier)-H + biotin + 2 5'-deoxyadenosine + 2 L-methionine + 2 oxidized [2Fe-2S]-[ferredoxin] [RHEA:22060]
  Cofactors: [4Fe-4S] cluster, [2Fe-2S] cluster
  Function: Catalyzes the conversion of dethiobiotin (DTB) to biotin by the insertion of a sulfur atom into dethiobiotin via a radical-based mechanism.
  Evidence for the pathway: by sequence model

Pathway: biotin biosynthesis (cofactor biosynthesis) in Nautilia profundicola (strain ATCC BAA-1463 / DSM 18972 / AmH).
